# EZH2 (enhancer of zeste 2 polycomb repressive complex 2 subunit)

Organism: Homo sapiens
Source: OmniPath curated transcription factor targets

Targets, with the resources that list them (43):
- HDAC1 (histone deacetylase 1): CollecTRI, TRRUST; PMID 20132185
- APC (APC regulator of Wnt signaling pathway): CollecTRI, TRRUST; PMID 22907428
- DACT3 (dishevelled binding antagonist of beta catenin 3): CollecTRI, ExTRI, SIGNOR, TRRUST; PMID 22144423
- CDKN2A (cyclin dependent kinase inhibitor 2A): CollecTRI, ExTRI, TRRUST; PMID 19954516, 21572997, 23289480, 23826727
- PTEN (phosphatase and tensin homolog): CollecTRI, ExTRI, TRRUST; PMID 22956625, 24719098
- MST1 (macrophage stimulating 1): CollecTRI, TRRUST; PMID 24499724
- RUNX3 (RUNX family transcription factor 3): CollecTRI, ExTRI, HTRI, HTRIdb, NTNU.Curated, TRRUST; PMID 18430739, 20631058, 22222375
- CCND1 (cyclin D1): CollecTRI, TRRUST; PMID 20132185, 21697275
- HOXA9 (homeobox A9): CollecTRI, SIGNOR; PMID 20565746
- VDR (vitamin D receptor): CollecTRI, ExTRI, TRRUST; PMID 23424038
- CIITA (class II major histocompatibility complex transactivator): CollecTRI, ExTRI, TRRUST; PMID 17911618, 21266852, 22563434
- IGFBP1 (insulin like growth factor binding protein 1): CollecTRI, TRRUST; PMID 21903722
- POLR3D (RNA polymerase III subunit D): CollecTRI, TRRUST; PMID 18852463
- PCNA (proliferating cell nuclear antigen): CollecTRI, TRRUST; PMID 21629038
- FBXO32 (F-box protein 32): CollecTRI, ExTRI, NTNU.Curated, TRRUST; PMID 21546904, 24213577
- KPNB1 (karyopherin subunit beta 1): CollecTRI, TRRUST; PMID 24132643
- SSTR1 (somatostatin receptor 1): CollecTRI, ExTRI, SIGNOR, TRRUST; PMID 22144423
- TP53 (tumor protein p53): CollecTRI, ExTRI, TRRUST; PMID 20132185, 21546904, 24006445
- CDKN1A (cyclin dependent kinase inhibitor 1A): CollecTRI, ExTRI, TRRUST; PMID 21546904, 21572997, 21629038, 22956625, 24074410
- BRCA1 (BRCA1 DNA repair associated): CollecTRI, ExTRI, TRRUST; PMID 21406404, 23624935
- MMP2 (matrix metallopeptidase 2): CollecTRI, TRRUST; PMID 21629038
- TWIST1 (twist family bHLH transcription factor 1): CollecTRI, SIGNOR, TRRUST; PMID 23836662
- ADRB2 (adrenoceptor beta 2): CollecTRI, ExTRI, TRRUST; PMID 17996646
- PAX8 (paired box 8): CollecTRI, TRRUST; PMID 21289264
- PEBP1 (phosphatidylethanolamine binding protein 1): CollecTRI, ExTRI, TRRUST; PMID 22505648, 24395801
- SNAI2 (snail family transcriptional repressor 2): CollecTRI, SIGNOR, TRRUST; PMID 23836662
- SATB1 (SATB homeobox 1): CollecTRI, ExTRI, TRRUST; PMID 21232178, 21703114
- CDH1 (cadherin 1): CollecTRI, ExTRI, Pavlidis2021, TRRUST; PMID 18377425, 21685935, 21770894, 22130667
- SFRP1 (secreted frizzled related protein 1): CollecTRI, ExTRI, TRRUST; PMID 21515604
- ALDH1A1 (aldehyde dehydrogenase 1 family member A1): CollecTRI, ExTRI, SIGNOR, TRRUST; PMID 22144423
- RPLP0 (ribosomal protein lateral stalk subunit P0): CollecTRI, TRRUST; PMID 17676662
- ADAMTS1 (ADAM metallopeptidase with thrombospondin type 1 motif 1): CollecTRI, TRRUST; PMID 22514714
- MYC (MYC proto-oncogene, bHLH transcription factor): CollecTRI, TRRUST; PMID 23079660
- FOXC1 (forkhead box C1): CollecTRI, TRRUST; PMID 21465172
- HOXB13 (homeobox B13): CollecTRI, ExTRI, SIGNOR, TRRUST; PMID 22808286
- PIP5K1C (phosphatidylinositol-4-phosphate 5-kinase type 1 gamma): CollecTRI, ExTRI, TRRUST; PMID 21216957
- CCNE1 (cyclin E1): CollecTRI, TRRUST; PMID 20132185
- AXL (AXL receptor tyrosine kinase): CollecTRI, TRRUST; PMID 23077658
- CDKN2B (cyclin dependent kinase inhibitor 2B): CollecTRI, TRRUST; PMID 21697275
- PRL (prolactin): CollecTRI, TRRUST; PMID 21903722
- HOXA10 (homeobox A10): CollecTRI, ExTRI, SIGNOR; PMID 20565746
- HOXA7 (homeobox A7): CollecTRI, HTRI, HTRIdb; PMID 18460542
- CPEB1 (cytoplasmic polyadenylation element binding protein 1): CollecTRI, ExTRI, NTNU.Curated, TRRUST; PMID 23788032
